Increased, PPAR-alpha activation leads to Alteration, lipid metabolism
Key event relationship 1097, AOP-Wiki
Upstream event: Increased, PPAR-alpha activation
Downstream event: Alteration, lipid metabolism

Part of:
- PPARalpha activation leading to pancreatic acinar tumors in the rat and mouse (AOP 166)